Pathway: AMP biosynthesis via salvage pathway
Organism: Shigella dysenteriae serotype 1 (strain Sd197)

Class: Purine metabolism

Sub-pathway: AMP from ADP
Step 1 of 1: Adenylate kinase, gene adk (SDY_0445), UniProt Q32J54, EC 2.7.4.3
  AMP + ATP = 2 ADP [RHEA:12973]
  Location: Cytoplasm
  Function: Catalyzes the reversible transfer of the terminal phosphate group between ATP and AMP. Plays an important role in cellular energy homeostasis and in adenine nucleotide metabolism.
  Evidence for the pathway: by sequence model

Sub-pathway: AMP from adenine
Step 1 of 1: Adenine phosphoribosyltransferase, gene apt (SDY_0450), UniProt Q32J49, EC 2.4.2.7
  AMP + diphosphate = 5-phospho-alpha-D-ribose 1-diphosphate + adenine [RHEA:16609]
  Location: Cytoplasm
  Function: Catalyzes a salvage reaction resulting in the formation of AMP, that is energically less costly than de novo synthesis.
  Evidence for the pathway: by sequence model
